Complex: High-throughput cluster 266
Organism: Saccharomyces cerevisiae S288C
Source: YHTP2008, clusters from affinity purification and mass spectrometry

Subunits:
FRS1
FRS2

Related known complex: phenylalanine-tRNA ligase complex